Variant: ATP2B3 mutation
KEGG variant 492v1, Homo sapiens
Type: Loss of function
Gene: ATP2B3  plasma membrane calcium-transporting ATPase 3 isoform 3b

[Variations]
* mutation L425_V426del; ClinVar: 162469; dbSNP: rs724160011
* mutation V426_V427del; ClinVar: 162470; dbSNP: rs724160012

[Networks]
* Renin-angiotensin-aldosterone signaling (nt06316)
* Calcium signaling (nt06528)

[Diseases]
* Spinocerebellar ataxia (SCA) (H00063)
* Primary aldosteronism (H01603)

[References]
* Beuschlein F et al. Somatic mutations in ATP1A1 and ATP2B3 lead to aldosterone-producing adenomas and secondary hypertension. Nat Genet 45:440-4, 444e1-2 (2013) doi:10.1038/ng.2550
